Reaction: AGI-5198 + IDH1 <-> Enzyme-inhibitor complex (SABIO-RK)
MetaNetX Reaction: MNXR172948